Caption: The 257 metabolic pathways of Neurospora are divided into the 35 color-coded pathway classes. Biosynthetic pathways are displayed on the left, energy metabolism in the center, and degradation pathways are on the right. In addition to the cytosol and extracellular space, the model also contains 4 organelles: these are the vacuole, the nucleus, and the mitochondrion. The 299 transport reactions enable uptake and excretion of 137 metabolites and also exchange between the cytosol and each organelle.
Paper: Reconstruction and Validation of a Genome-Scale Metabolic Model for the Filamentous Fungus Neurospora crassa Using FARM. Jonathan M. Dreyfuss, et al. PLoS Comput Biol. 2013 Jul;9(7):e1003126. PMC3730674, F3
Pathway figure: Reconstruction and Validation of a Genome-Scale Metabolic Model for the Filamentous Fungus Neurospora crassa Using FARM
